Curated chemical-gene interactions, Comparative Toxicogenomics Database
Organism: Physella acuta

The compound affects the expression of mRNA:
- ER, HSP70, HSP83, RXR (PMID 29407779)

The compound results in increased expression of mRNA:
- ERR2 (PMID 29407779)

Effects on cell and tissue processes:
- [the compound results in increased glutathione transferase activity] which results in increased glutathione derivative biosynthetic process, in Tissues (PMID 29407779)
- the compound results in increased glutathione transferase activity, in Tissues (PMID 29407779)

Compound: bisphenol A (MeSH C006780)
